AMP-activated protein kinase (AMPK) signaling pathway coordinates cell growth, autophagy, & metabolism
The AMP-activated protein kinase (AMPK) signaling pathway coordinates cell growth, autophagy, & metabolism. Maria M. Mihaylova, et al. Nat Cell Biol. ;13(9):1016-1023. PMC3249400, F4

AMPK regulates several physiological processes through phosphorylation of transcription factors and co-activators. It shares substrates with its AMPK family related kinases to negatively regulate gluconeogenesis in the liver by phosphorylation and inhibition of the CRCT2 and Class IIa HDACs. These phosphorylation events induce binding to 14-3-3 scaffold proteins and sequestration of these transcription regulators into the cytoplasm. AMPK also regulates transcription factors via inducing their degradation (Cry1), preventing their proteolytic activation and translocation to nucleus (Srebp1), and by disrupting protein-protein (p300) or protein-DNA interactions (Arebp, HNF4a). AMPK has also been shown to directly control phosphorylation of Histone 2B on Serine 36 as well as indirectly controlling SIRT1 activity via increasing NAD+ levels.

Possible Homo sapiens genes, matched automatically to the figure's text: HDAC5, CRY1, SIRT1, FASN
Possible Mus musculus genes, matched automatically to the figure's text: Mp, Hdac5, Cry1, Sirt1, ac, Fasn
